Metformin
Danio rerio, Comparative Toxicogenomics Database, MeSH D008687

Interactions in context:
- Metformin binds to and results in increased activity of ESR2B protein (PMID 33049310)
- Metformin inhibits the reaction [Dexamethasone results in increased expression of PCK1 mRNA] (PMID 17446233)
